MSH4 (Homo sapiens): relations recorded in Comparative Toxicogenomics Database
This database curates links between chemicals and genes. Its gene-to-gene pairs are inferred by rule, often only because both genes are linked to the same chemical, so the cited papers may not show a direct effect.

MSH4 is affected by 17beta-estradiol [PMID 23804311]; 4,4'-sulfonyldiphenol [PMID 31601247]; 5-aza-2'-deoxycytidine [PMID 22082530]; CGP 52608 [PMID 28238834]; Glyphosate [PMID 35377194]; S-(1,2-dichlorovinyl)-L-cysteine [PMID 35811015]; aristolochic acid A [PMID 33212167]; benzo[a]pyrene [PMID 27901495, 30157460]; benzo[e]pyrene [PMID 30157460]; bisphenol A [PMID 25181051, 30816183, 32528016, 36232920]; copper(II) sulfate [PMID 19549813]; formaldehyde [PMID 27905399]; lipopolysaccharide [PMID 35811015]; methapyrilene [PMID 30157460]; sodium arsenite [PMID 23804311]; valproic acid [PMID 29154799].
MSH4 is in a complex with RORA.